SLX4 (SLX4 structure-specific endonuclease subunit)
Homo sapiens, PhosphoSitePlus regulatory sites

Protein type: DNA repair, damage; Deoxyribonuclease
UniProt: Q8IY92

Modified sites with a known effect (3):
- T1544 phosphorylation: QKPEGLEtPKGANRK | function: molecular association, regulation; protein conformation | protein binding: MUS81 (induced) | PMID 36288699
- T1561 phosphorylation: LPPKVPItPMPQYSI | function: molecular association, regulation; protein conformation | protein binding: MUS81 (induced) | PMID 36288699
- T1571 phosphorylation: PQYSIMEtPVLKKEL | function: molecular association, regulation; protein conformation | protein binding: MUS81 (induced) | PMID 36288699
